MNXR195757: 4-hydroxyphenylacetaldehyde hydro-lyase (adding dopamine)

Reaction: (S)-norcoclaurine + H2O = dopamine + (4-hydroxyphenyl)acetaldehyde
Mass and charge balanced.
Compounds:
- (S)-norcoclaurine (MNXM1371122; chebi:58253), C16H18NO3, charge 1, SMILES OC1=CC=C(C[C@@H]2[NH2+]CCC3=C2C=C(O)C(O)=C3)C=C1
- H2O (WATER; mnx:WATER), H2O, charge 0, SMILES [H]O[H]
- dopamine (MNXM205; chebi:59905), C8H12NO2, charge 1, SMILES [NH3+]CCC1=CC=C(O)C(O)=C1
- (4-hydroxyphenyl)acetaldehyde (MNXM479; chebi:15621), C8H8O2, charge 0, SMILES O=CCC1=CC=C(O)C=C1
EC numbers: 3.5.99.14 ((S)-norcoclaurine synthase); 4.2.1.78 (Transferred entry: 3.5.99.14)

The same reaction in each source database:
- KEGG R04305 (4-hydroxyphenylacetaldehyde hydro-lyase (adding dopamine)): 4-Hydroxyphenylacetaldehyde + Dopamine <=> (S)-Norcoclaurine + H2O
- MetaCyc S-NORLAUDANOSOLINE-SYNTHASE-RXN: dopamine + (4-hydroxyphenyl)acetaldehyde => H2O + (S)-norcoclaurine
- Rhea 16173: (4-hydroxyphenyl)acetaldehyde + dopamine = (S)-norcoclaurine + H2O
- ModelSEED rxn02997 (4-Hydroxyphenylacetaldehyde hydro-lyase (adding dopamine); (S)-norcoclaurine synthase; R04305): Dopamine + 4-Hydroxyphenylacetaldehyde = H2O + (S)-Norcoclaurine
- ModelSEED rxn32590 ((S)-norcoclaurine synthase; 4-Hydroxyphenylacetaldehyde hydro-lyase (adding dopamine); rxn1526_x): Dopamine + 4-Hydroxyphenylacetaldehyde = H2O + (S)-Norcoclaurine
